# Adult kidney
Organism: Homo sapiens
Source: UniProt tissue, tissue

Members (30):
ACKR1, ALDH8A1, AMER1, CCN6, DGCR2, GALNT14, GGT1, GGT2P, GIPC2, HCFC1, IHH, LRRC17, MAGED2, MSRA, NIPBL, PARD6G, PKD2, PKHD1, RAPGEF3, RBP5, SH2D3A, SLC22A10, SLC22A12, SPHK2, SSTR5, STK3, SULT1C4, WNT9B, YPEL2, ZMAT3